lacto-N-biosidase
EC 3.2.1.140
Class: Hydrolases > Glycosylases > Glycosidases, i.e. enzymes that hydrolyse O- and S-glycosyl compounds
Systematic name: oligosaccharide lacto-N-biosylhydrolase

## Reaction
- beta-D-Gal-(1->3)-beta-D-GlcNAc-(1->3)-beta-D-Gal-(1->4)-D-Glc + H2O = beta-D-Gal-(1->3)-D-GlcNAc + beta-D-Gal-(1->4)-D-Glc

## Reactions in KEGG
- Lc4 + H2O <=> Lacto-N-biose + Lactose (R06116)
- Lacto-N-tetraose + H2O <=> Lacto-N-biose + Lactose (R05166)

## Substrates
- beta-D-Gal-(1->3)-beta-D-GlcNAc-(1->3)-beta-D-Gal-(1->4)-D-Glc; H2O

## Products
- beta-D-Gal-(1->3)-D-GlcNAc; beta-D-Gal-(1->4)-D-Glc

## Comment
- The enzyme from Streptomyces specifically hydrolyses the terminal lacto-N-biosyl residue (beta-D-Gal-(1->3)-D-GlcNAc) from the non-reducing end of oligosaccharides with the structure beta-D-Gal-(1->3)-beta-D-GlcNAc-(1->3)-beta-D-Gal-(1->R). Lacto-N-hexaose (beta-D-Gal-(1->3)-beta-D-GlcNAc-(1->3)-beta-D-Gal-(1->3)-beta-D-GlcNAc-(1->3)-beta-D-Gal-(1->4)-D-Glc) is hydrolysed to form first lacto-N-tetraose plus lacto-N-biose, with the subsequent formation of lactose. Oligosaccharides in which the non-reducing terminal Gal or the penultimate GlcNAc are replaced by fucose or sialic acid are not substrates. Asialo GM1 tetraose (beta-D-Gal-(1->3)-beta-D-GalNAc-(1->3)-beta-D-Gal-(1->4)-D-Glc) is hydrolysed very slowly, but lacto-N-neotetraose (beta-D-Gal-(1->4)-beta-D-GalNAc-(1->3)-beta-D-Gal-(1->4)-D-Glc) is not a substrate.

## Orthologs
- lacto-N-biosidase (K27982)

## History
- EC 3.2.1.140 created 1999

## References
- Sano M et al. An enzyme releasing lacto-N-biose from oligosaccharides. Proc Natl Acad Sci U S A 89:8512-6 (1992) PMID:1528855
- Sano M et al. Purification and characterization of an enzyme releasing lacto-N-biose from oligosaccharides with type 1 chain. J Biol Chem 268:18560-6 (1993) PMID:7689556
